Nitrophenols
Rattus norvegicus, Comparative Toxicogenomics Database, MeSH D009596

Interactions in context:
- UGT2B1 protein results in increased glucuronidation of Nitrophenols (PMID 8302279)
